Compound: 1-Chloro-2,2-bis(4'-chlorophenyl)ethane
KEGG compound C06638
Also called: DDMS

[Properties]
  Formula: C14H11Cl3
  Exact mass: 283.9926
  Mol weight: 285.59

[Reactions]
  1-Chloro-2,2-bis(4'-chlorophenyl)ethylene + Reduced acceptor + 2 H+ <=> 1-Chloro-2,2-bis(4'-chlorophenyl)ethane + Acceptor (R05255)
  1-Chloro-2,2-bis(4'-chlorophenyl)ethane <=> unsym-Bis(4'-chlorophenyl)ethylene + Hydrochloric acid (R05385, EC 4.5.1.-)
  1-Chloro-2,2-bis(4'-chlorophenyl)ethylene + 2 H+ + 2 e- <=> 1-Chloro-2,2-bis(4'-chlorophenyl)ethane (R05398, EC 1.3.-.-)
  1-Chloro-2,2-bis(4'-chlorophenyl)ethane + H2O <=> 2,2-Bis(4'-chlorophenyl)ethanol + Hydrochloric acid (R05477)

[Cross-references]
  CAS: 2642-80-0
  PubChem: 8864
  ChEBI: 28555
  NIKKAJI: J71.387B
